GBGT1
Organism: Homo sapiens
Identifier: Q8N5D6
Protein name: Globoside alpha-1,3-N-acetylgalactosaminyltransferase 1

Regulation collected from pathway and interaction resources:
- MYC (Myc proto-oncogene protein) inhibits GBGT1 [SPIKE; PMID 17093053]
- NFAT5 (Nuclear factor of activated T-cells 5) activates GBGT1 [SPIKE; PMID 18056707]

Intercellular roles and location: intracellular, transmembrane